One subsystem of iMM1415, a genome-scale metabolic model of Mus musculus: 42 reactions and 27 genes.

- 5alpha-Dihydrotestosterone + 3'-Phosphoadenylyl sulfate => 5alpha-Dihydrotestosterone sulfate + H+ + Adenosine 3',5'-bisphosphate in the cytosol. 5alpha-Dihydrotestosterone sulfotransferase, encoded by Sult2a1. MetaNetX MNXR95058.
- Chsterol c + 3'-Phosphoadenylyl sulfate => Cholesterol sulfate + H+ + Adenosine 3',5'-bisphosphate in the cytosol. Steroid sulfotransferase (EC 2.8.2.2), encoded by Sult2b1. MetaNetX MNXR96712.
- Estrone cytosol + 3'-Phosphoadenylyl sulfate => Estrone 3-sulfate + H+ + Adenosine 3',5'-bisphosphate in the cytosol. Estrogen sulfotransferase (EC 2.8.2.4), encoded by Sult1e1 or Sult1a1 or Sult1a1 or Sult1a1 or Sult1a1 or Sult1a1. MetaNetX MNXR97964.
- Dehydroepiandrosterone + 3'-Phosphoadenylyl sulfate => Dehydroepiandrosterone sulfate + H+ + Adenosine 3',5'-bisphosphate in the cytosol. Dehydroepiandrosterone sulfotransferase (EC 2.8.2.15, 2.8.2.2), encoded by Sult1e1 or Sult2a1. Rhea 51216, 51217; KEGG R03405; MetaNetX MNXR97395.
- Cortsn r + H+ + Nicotinamide adenine dinucleotide phosphate - reduced <=> Crtsl c + Nicotinamide adenine dinucleotide phosphate in the endoplasmic reticulum. 11-beta-hydroxysteroid dehydrogenase type 1 (EC 1.1.1.146), encoded by Hsd11b1 or Hsd11b1. MetaNetX MNXR100713.
- Cortsn r + H+ + Nicotinamide adenine dinucleotide - reduced <=> Crtsl c + Nicotinamide adenine dinucleotide in the endoplasmic reticulum. 11-beta-hydroxysteroid dehydrogenase type 2 (EC 1.1.1.146), encoded by Hsd11b2. MetaNetX MNXR100714.
- Estrone cytosol + H+ + Nicotinamide adenine dinucleotide phosphate - reduced <=> Estradiol c + Nicotinamide adenine dinucleotide phosphate in the cytosol. Testicular 17-beta-hydroxysteroid dehydrogenase (EC 1.1.1.51, 1.1.1.62), encoded by Hsd17b1 or Hsd17b8. Rhea 24616, 24618; KEGG R02353; MetaNetX MNXR100715.
- Nicotinamide adenine dinucleotide + Prgnlone c => H+ + Nicotinamide adenine dinucleotide - reduced + Prgstrn c in the cytosol. 3 beta-hydroxysteroid dehydrogenase/delta 5-->4-isomerase type I (EC 5.3.3.1), encoded by Hsd3b2. MetaNetX MNXR100726.
- H+ + Nicotinamide adenine dinucleotide phosphate - reduced + Prgstrn c => 20alpha-Hydroxyprogesterone + Nicotinamide adenine dinucleotide phosphate in the cytosol. Aldo-keto reductase family 1, member C1 (chlordecone reductase; 3-alpha hydroxysteroid dehydrogenase, type I; dihydrodiol dehydrogenase 4) (EC 1.1.1.149), encoded by Akr1c21. MetaNetX MNXR95667.
- Nicotinamide adenine dinucleotide + Prgnlone c => H+ + Nicotinamide adenine dinucleotide - reduced + Prgstrn c in the endoplasmic reticulum. 3 beta-hydroxysteroid dehydrogenase/delta 5-->4-isomerase type I (EC 5.3.3.1), encoded by Hsd3b1. MetaNetX MNXR100726.
- H+ + Nicotinamide adenine dinucleotide phosphate - reduced + O2 + Prgstrn c => 17alpha-Hydroxyprogesterone + H2O + Nicotinamide adenine dinucleotide phosphate in the endoplasmic reticulum. Cytochrome P450 17A1 (EC 1.14.99.9), encoded by Cyp17a1. MetaNetX MNXR102256.
- 17alpha-Hydroxyprogesterone + H+ + Nicotinamide adenine dinucleotide phosphate - reduced + 0.5 O2 => Acetaldehyde + Androst-4-ene-3,17-dione + H2O + Nicotinamide adenine dinucleotide phosphate in the endoplasmic reticulum. Cytochrome P450 17A1 (EC 1.14.99.9), encoded by Cyp17a1. MetaNetX MNXR102257.
- Androst-4-ene-3,17-dione + H+ + Nicotinamide adenine dinucleotide - reduced => Nicotinamide adenine dinucleotide + Tststerone c in the endoplasmic reticulum. 17-beta-hydroxysteroid dehydrogenase (EC 1.1.1.51), encoded by Hsd17b2. MetaNetX MNXR100716.
- Nicotinamide adenine dinucleotide phosphate - reduced + 2 O2 + Tststerone c => Estradiol c + Formate + 2 H2O + Nicotinamide adenine dinucleotide phosphate in the endoplasmic reticulum. Aromatase, encoded by Cyp19a1 or Cyp19a1. MetaNetX MNXR102260.
- Estradiol c + H+ + Nicotinamide adenine dinucleotide phosphate - reduced + O2 => H2O + 4,17 dihydroxy estradiol + Nicotinamide adenine dinucleotide phosphate in the endoplasmic reticulum. Cytochrome P450 1B1, encoded by Cyp1b1. MetaNetX MNXR102261.
- H+ + Nicotinamide adenine dinucleotide phosphate - reduced + O2 + Tststerone c => H2O + Nicotinamide adenine dinucleotide phosphate + W hydroxy testosterone; 19-Hydroxytestosterone in the endoplasmic reticulum. Cytochrome p450 P450 3A43 (EC 1.14.14.1), encoded by Cyp3a25 or Cyp3a25 or Cyp3a25. MetaNetX MNXR102285.
- H+ + Nicotinamide adenine dinucleotide phosphate - reduced + O2 + Tststerone c => 6 beta hydroxy testosterone + H2O + Nicotinamide adenine dinucleotide phosphate in the endoplasmic reticulum. Cytochrome p450 P450 3A7, encoded by Cyp3a13. MetaNetX MNXR102287.
- H+ + Nicotinamide adenine dinucleotide phosphate - reduced + Tststerone c => 5alpha-Dihydrotestosterone + Nicotinamide adenine dinucleotide phosphate in the endoplasmic reticulum. 3-oxo-5-alpha-steroid 4-dehydrogenase (EC 1.3.1.3), encoded by Srd5a2 or Srd5a1. MetaNetX MNXR104532.
- 5alpha-Dihydrotestosterone + UDP-D-glucuronate => 5alpha-Dihydrotestosterone glucuronide + UDP C9H11N2O12P2 in the endoplasmic reticulum. UDP-glucuronosyltransferase 1-10 precursor, microsomal, encoded by Ugt2b38. MetaNetX MNXR105105.
- Androst-4-ene-3,17-dione + H+ + Nicotinamide adenine dinucleotide phosphate - reduced => Nicotinamide adenine dinucleotide phosphate + Tststerone c in the endoplasmic reticulum. Testicular 17-beta-hydroxysteroid dehydrogenase (EC 1.1.1.64), encoded by Hsd17b3. MetaNetX MNXR100717.
- Androst-4-ene-3,17-dione + Nicotinamide adenine dinucleotide phosphate - reduced + 2 O2 => Estrone cytosol + Formate + 2 H2O + Nicotinamide adenine dinucleotide phosphate in the endoplasmic reticulum. Aromatase, encoded by Cyp19a1 or Cyp19a1. MetaNetX MNXR102259.
- Estrone cytosol + H+ + Nicotinamide adenine dinucleotide phosphate - reduced => Estradiol c + Nicotinamide adenine dinucleotide phosphate in the endoplasmic reticulum. Testicular 17-beta-hydroxysteroid dehydrogenase (EC 1.1.1.51, 1.1.1.62), encoded by Hsd17b7. Rhea 24616, 24618; KEGG R02353; MetaNetX MNXR100715.
- Estrone cytosol + H+ + Nicotinamide adenine dinucleotide - reduced => Estradiol c + Nicotinamide adenine dinucleotide in the endoplasmic reticulum. 17-beta-hydroxysteroid dehydrogenase (EC 1.1.1.51, 1.1.1.62), encoded by Hsd17b2. Rhea 24612, 24615; KEGG R02352; MetaNetX MNXR100722.
- Androst-4-ene-3,17-dione + H+ + Nicotinamide adenine dinucleotide phosphate - reduced => 5alpha-androstane-3,17-dione + Nicotinamide adenine dinucleotide phosphate in the endoplasmic reticulum. 3-oxo-5-alpha-steroid 4-dehydrogenase (EC 1.3.1.22), encoded by Srd5a1 or Srd5a2. MetaNetX MNXR104531.
- 5alpha-androstane-3,17-dione + H+ + Nicotinamide adenine dinucleotide - reduced <=> Andrstrn c + Nicotinamide adenine dinucleotide in the endoplasmic reticulum. 3 alpha-hydroxysteroid dehydrogenase (type 3) (EC 1.1.1.50), encoded by Akr1c6. MetaNetX MNXR100724.
- Andrstrn c + H+ + Nicotinamide adenine dinucleotide phosphate - reduced + 1.5 O2 => 16alpha-hydroxydehydroepiandrosterone + 2 H2O + Nicotinamide adenine dinucleotide phosphate in the endoplasmic reticulum. 17-beta-hydroxysteroid dehydrogenase (type 7), encoded by Hsd17b7. MetaNetX MNXR100723.
- 16alpha-hydroxydehydroepiandrosterone + H+ + Nicotinamide adenine dinucleotide - reduced => 5alpha-androstane-3,17-dione + H2O + Nicotinamide adenine dinucleotide in the endoplasmic reticulum. 3 beta-hydroxysteroid dehydrogenase type 1, encoded by Hsd3b1. MetaNetX MNXR100729.
- 5alpha-androstane-3,17-dione + H+ + Nicotinamide adenine dinucleotide phosphate - reduced <=> Andrstrn c + Nicotinamide adenine dinucleotide phosphate in the endoplasmic reticulum. 3 alpha-hydroxysteroid dehydrogenase (type 3) (EC 1.1.1.50), encoded by Akr1c6. MetaNetX MNXR100725.
- 16alpha-hydroxydehydroepiandrosterone + H+ + Nicotinamide adenine dinucleotide phosphate - reduced => 5alpha-androstane-3,17-dione + H2O + Nicotinamide adenine dinucleotide phosphate in the endoplasmic reticulum. 3 beta-hydroxysteroid dehydrogenase type 1, encoded by Hsd3b1. MetaNetX MNXR100730.
- 17alpha-Hydroxyprogesterone + H+ + Nicotinamide adenine dinucleotide phosphate - reduced + O2 => 11docrtsl c + H2O + Nicotinamide adenine dinucleotide phosphate in the endoplasmic reticulum. Steroid 21-hydroxylase (EC 1.14.13), encoded by Cyp21a1. MetaNetX MNXR102263.
- H+ + Nicotinamide adenine dinucleotide phosphate - reduced + O2 + Prgstrn c => 11-Deoxycorticosterone + H2O + Nicotinamide adenine dinucleotide phosphate in the endoplasmic reticulum. Steroid 21-hydroxylase (EC 1.14.13), encoded by Cyp21a1. MetaNetX MNXR102262.
- 17alpha-Hydroxypregnenolone + Nicotinamide adenine dinucleotide => 17alpha-Hydroxyprogesterone + H+ + Nicotinamide adenine dinucleotide - reduced in the cytosol. 3 beta-hydroxysteroid dehydrogenase/delta 5-->4-isomerase type I (EC 5.3.3.1), encoded by Hsd3b2. MetaNetX MNXR100728.
- Chsterol c + H+ + Nicotinamide adenine dinucleotide phosphate - reduced + 2 O2 => 4-Methylpentanal + 2 H2O + Nicotinamide adenine dinucleotide phosphate + Prgnlone c in the mitochondria. Cytochrome P450 11A1, mitochondrial [Precursor], encoded by Cyp11a1. MetaNetX MNXR102249.
- 11-Deoxycorticosterone + H+ + Nicotinamide adenine dinucleotide phosphate - reduced + O2 => Corticosterone + H2O + Nicotinamide adenine dinucleotide phosphate in the mitochondria. Steroid 11-beta-hydroxylase, encoded by Cyp11b1. MetaNetX MNXR102250.
- 11docrtsl c + H+ + Nicotinamide adenine dinucleotide phosphate - reduced + O2 => Crtsl c + H2O + Nicotinamide adenine dinucleotide phosphate in the mitochondria. Steroid 11-beta-hydroxylase (EC 1.14.15.4), encoded by Cyp11b1. MetaNetX MNXR102251.
- 11-Deoxycorticosterone + H+ + Nicotinamide adenine dinucleotide phosphate - reduced + 2 O2 => Aldstrn c + 2 H2O + Nicotinamide adenine dinucleotide phosphate in the mitochondria. Steroid 11-beta-hydroxylase, encoded by Cyp11b2. MetaNetX MNXR102252.
- H+ + Nicotinamide adenine dinucleotide phosphate - reduced + O2 + Prgnlone c => 17alpha-Hydroxypregnenolone + H2O + Nicotinamide adenine dinucleotide phosphate in the endoplasmic reticulum. Cytochrome P450 17A1 (EC 1.14.99.9), encoded by Cyp17a1. MetaNetX MNXR102253.
- 17alpha-Hydroxypregnenolone + Nicotinamide adenine dinucleotide => 17alpha-Hydroxyprogesterone + H+ + Nicotinamide adenine dinucleotide - reduced in the endoplasmic reticulum. 3 beta-hydroxysteroid dehydrogenase/delta 5-->4-isomerase type I (EC 5.3.3.1), encoded by Hsd3b1. MetaNetX MNXR100728.
- 17alpha-Hydroxypregnenolone + H+ + Nicotinamide adenine dinucleotide phosphate - reduced + 0.5 O2 => Acetaldehyde + Dehydroepiandrosterone + H2O + Nicotinamide adenine dinucleotide phosphate in the endoplasmic reticulum. Cytochrome P450 17A1 (EC 1.14.99.9), encoded by Cyp17a1. MetaNetX MNXR102254.
- Dehydroepiandrosterone + Nicotinamide adenine dinucleotide => Androst-4-ene-3,17-dione + H+ + Nicotinamide adenine dinucleotide - reduced in the endoplasmic reticulum. 3 beta-hydroxysteroid dehydrogenase/delta 5-->4-isomerase type I (EC 5.3.3.1), encoded by Hsd3b1. MetaNetX MNXR100727.
- 3'-Phosphoadenylyl sulfate + Prgnlone c => H+ + Adenosine 3',5'-bisphosphate + Pregnenolone sulfate in the cytosol. Steroid sulfotransferase (EC 2.8.2.2), encoded by Sult2a1 or Sult2b1. MetaNetX MNXR103166.
- 3'-Phosphoadenylyl sulfate + Tststerone c => H+ + Adenosine 3',5'-bisphosphate + Tststerones c in the cytosol. Testosterone sulfotransferase, encoded by Sult2a1 or Sult2a1. MetaNetX MNXR104957.

Genes: Sult2a1, Sult2b1, Sult1e1, Sult1a1, Hsd11b1, Hsd11b2, Hsd17b1, Hsd17b8, Hsd17b2, Hsd17b3, Akr1c21, Hsd17b7, Akr1c6, Hsd3b2, Hsd3b1, Cyp11a1, Cyp11b1, Cyp11b2, Cyp17a1, Cyp19a1, Cyp1b1, Cyp21a1, Cyp3a25, Cyp3a13, Srd5a1, Srd5a2, Ugt2b38

Subsystem: Steroid Metabolism